One subsystem of OptFlux repository model iMA871, a genome-scale metabolic model of an organism that the file does not name: 10 reactions and 17 genes.

1. Glucose oxidase (god), EC 1.1.3.4
   Oxygen_O2 + beta-D-Glucose_C6H12O6 <-> d-Glucono-1,5-lactone_C6H10O6 + Hydrogen peroxide_H2O2  (cytoplasm)
   Genes: ((g50376 or g50376) or g55227) or g40254

2. Spontaneous reaction or catalyzed by glucose oxidase
   H2O_H2O + d-Glucono-1,5-lactone_C6H10O6 -> D-Gluconate_C6H12O7  (cytoplasm)

3. Gluconate dehydratase, EC 4.2.1.39
   D-Gluconate_C6H12O7 <-> H2O_H2O + 2-dehydro-3-deoxy-D-gluconate_C6H10O6  (cytoplasm)

4. Acid phosphatase (aphA), EC 3.1.3.2
   H2O_H2O + 6-Phospho-D-gluconate_C6H13O10P -> D-Gluconate_C6H12O7 + Orthophosphate_H3O4P  (cytoplasm)
   Genes: (((((((g49304 or g52587) or g43568) or g51468) or g57215) or g56545) or g183355) or g193642) or g42861

5. Gluconokinase, EC 2.7.1.12
   D-Gluconate_C6H12O7 + ATP_C10H16N5O13P3 -> ADP_C10H15N5O10P2 + 6-Phospho-D-gluconate_C6H13O10P  (cytoplasm)
   Genes: g127436 or g170633

6. 6-phosphogluconate dehydrogenase, EC 1.1.1.43
   NADP(+)_C21H28N7O17P3 + 6-Phospho-D-gluconate_C6H13O10P <-> 6-phospho-2-dehydro-D-gluconate_C6H11O10P + NADPH_C21H30N7O17P3  (cytoplasm)
   Genes: g199133

7. Alkaline phosphatase, EC 3.1.3.1
   H2O_H2O + 6-Phospho-D-gluconate_C6H13O10P -> D-Gluconate_C6H12O7 + Orthophosphate_H3O4P  (cytoplasm)
   Genes: g209506 or g42852

8. 2-keto-3-deoxygluconate aldolase, EC 4.1.2.14
   2-dehydro-3-deoxy-D-gluconate_C6H10O6 <-> Pyruvate_C3H4O3 + D-Glyceraldehyde_C3H6O3  (cytoplasm)

9. Glucose oxidase (goxC), EC 1.1.3.4
   Oxygen_O2 + beta-D-Glucose_C6H12O6 <-> Hydrogen peroxide_H2O2 + d-Glucono-1,5-lactone_C6H10O6  (extracellular)
   Genes: ((g50376 or g50376) or g55227) or g40254

10. Gluconolactonase (lactonase), EC 3.1.1.17
   d-Glucono-1,5-lactone_C6H10O6 + H2O_H2O -> D-Gluconate_C6H12O7  (extracellular)

Subsystem: Gluconic acid/Gluconate metabolism